Reaction: alpha-D-glucose 1-phosphate 1,6-phosphomutase
KEGG reaction R00959

[Equation]
D-Glucose 1-phosphate <=> alpha-D-Glucose 6-phosphate

[Compounds]
D-Glucose 1-phosphate (C00103, C6H13O9P)
alpha-D-Glucose 6-phosphate (C00668, C6H13O9P)

[Substrate-product pairs]
D-Glucose 1-phosphate / alpha-D-Glucose 6-phosphate (RC00408)

[Pathways]
Glycolysis / Gluconeogenesis (map00010)
Galactose metabolism (map00052)
Amino sugar and nucleotide sugar metabolism (map00520)
Metabolic pathways (map01100)
Biosynthesis of secondary metabolites (map01110)
Microbial metabolism in diverse environments (map01120)
Biosynthesis of nucleotide sugars (map01250)

[Modules]
UDP-Glc biosynthesis, Glc => UDP-Glc (M00549)

[Enzymes]
2.7.5.2 Transferred to (EC 5.4.2.2)
phosphoglucomutase (glucose-cofactor) (EC 5.4.2.5)

[Orthologs]
phosphoglucomutase (pgm, K01835): human PGM1; budding yeast PGM1, PGM2, PRM15; Arabidopsis PGM3, PGM2, PGM; E. coli pgm
phosphomannomutase / phosphoglucomutase (pmm-pgm, K15778)
phosphoglucomutase / phosphopentomutase (PGM2, K15779): human PGM2

[Cross-references]
RHEA: 23539
